Ganglioside GM1(NeuGc)(d18:0)

SwissLipids class SLM:000758482.
Synonyms: beta-D-galactosyl-(1->3)-N-acetyl-beta-D-galactosaminyl-(1->4)-[alpha-N-glycoloylneuraminosyl-(2->3)]-beta-D-galactosyl-(1->4)-beta-D-glucosyl-(1<->1')-ceramide(d18:0)(1-)
Parent class: beta-D-galactosyl-(1->3)-N-acetyl-beta-D-galactosaminyl-(1->4)-[alpha-N-glycoloylneuraminosyl-(2->3)]-beta-D-galactosyl-(1->4)-beta-D-glucosyl-(11')-ceramide(1-)
Formula: C56H97N3O32R
SMILES: C([C@@H]([C@@H](CCCCCCCCCCCCCCC)O)NC(*)=O)O[C@H]1[C@@H]([C@H]([C@@H]([C@H](O1)CO)O[C@H]2[C@@H]([C@H]([C@H]([C@H](O2)CO)O[C@H]3[C@@H]([C@H]([C@H]([C@H](O3)CO)O)O[C@H]4[C@@H]([C@H]([C@H]([C@H](O4)CO)O)O)O)NC(C)=O)O[C@@]5(C[C@@H]([C@H]([C@@](O5)([C@@H]([C@@H](CO)O)O)[H])NC(CO)=O)O)C([O-])=O)O)O)O
ChEBI: CHEBI:142099
Lipid structures in the class: 85